MNXR205915: reaction in the MetaNetX namespace

Reaction: 1-Docosahexenoylglycerophosphocholine (Delta 4, 7, 10, 13, 16, 19), Sn1-Lpc (22:6) (MNXM1560713) + cholesterol ester (MNXM1564118) = Phosphatidylcholine (MNXM1564056) + cholesterol (MNXM726122)
Not balanced or not checked.

The same reaction in each source database:
- VMH LCAT39e: cholesterol + Phosphatidylcholine => cholesterol ester + 1-Docosahexenoylglycerophosphocholine (Delta 4, 7, 10, 13, 16, 19), Sn1-Lpc (22:6)
